Organism: Homo sapiens
Source: CORUM
Cell line: HeLa cells
Purification: coimmunoprecipitation
Reference: PMID 30154210

Subunits (5):
- RBSN (rabenosyn, RAB effector): Rabenosyn-5
- KIF3A (kinesin family member 3A): Kinesin-like protein KIF3A
- AP3S1 (adaptor related protein complex 3 subunit sigma 1): AP-3 complex subunit sigma-1
- AP3D1 (adaptor related protein complex 3 subunit delta 1): AP-3 complex subunit delta-1
- RAB4A (RAB4A, member RAS oncogene family): Ras-related protein Rab-4A

Complex: AP-3-KIF3A-RAB4A-RBSN complex
Functions: vesicle cargo loading; sorting endosome; melanosome assembly
